Complex: PIK3CA-PIK3R2 complex
Species: Homo sapiens
Database: CORUM
Description: PI3Ks generate lipid second messengers that serve as membrane docking sites for a variety of downstream effector proteins such as protein kinases, regulators of small GTPases, and scaffolding proteins (PMID: 7624799). Class IA phosphoinositide 3-kinases (PI3Ks) are obligate catalytic p110 and regulatory p85 heterodimers. These heterodimers consist of a p110 catalytic subunit (p110alpha/PIK3CA, p110beta/PIK3CB, or p110delta/PIK3CD) bound to any of the distinct regulatory subunits (p85alpha/PIK3R1, p85beta/PIK3R2, or p55/PIK3R3) (PMID: 17470792).
Synonyms: p85b-p110alpha complex
Functions: phosphatidylinositol 3-kinase regulator activity; phosphatidylinositol 3-kinase regulatory subunit binding; phosphatidylinositol 3-kinase catalytic subunit binding; phosphatidylinositol 3-kinase binding
Drugs: Copanlisib inhibits the catalytic activity of all four PI3Kisoforms (P110alpha, P110beta, P110delta, and P110gamma), with the highest selectivity for the PI3Kalpha and PI3Kdelta isoforms. These isoforms are commonly found in malignant B cells, namely chronic lymphocytic lymphoma (CLL) and diffuse large B cell lymphoma (DLBCL) (PMID: 33889376). Alpelisib (BYL719) is an orally bioavailable, small-molecule, alpha-specific PI3K inhibitor that selectively inhibits p110alpha approximately 50 times as strongly as other isoforms. The combination of alpelisib with fulvestrant had synergistic antitumor activity (PMID: 31091374).
Cell line: human leukemic cell lines U937 and K562
Purification: far western blotting; chromatography technology
Reference: PMID 7624799

Subunits (2):
- PIK3CA (phosphatidylinositol-4,5-bisphosphate 3-kinase catalytic subunit alpha): Phosphatidylinositol 4,5-bisphosphate 3-kinase catalytic subunit alpha isoform
- PIK3R2 (phosphoinositide-3-kinase regulatory subunit 2): Phosphatidylinositol 3-kinase regulatory subunit beta
